A KEGG ortholog group

Reactions catalysed:
ATP + Ammonia + HCO3- <=> ADP + Carbamoyl phosphate + H2O (R00150)
ATP + Carbamate <=> ADP + Carbamoyl phosphate (R01395)

Pathways:
Arginine biosynthesis (map00220)
Purine metabolism (map00230)
Nitrogen metabolism (map00910)
Metabolic pathways (map01100)
Biosynthesis of secondary metabolites (map01110)
Microbial metabolism in diverse environments (map01120)
Carbon metabolism (map01200)

Functional classification:
Enzymes > 2. Transferases > 2.7  Transferring phosphorus-containing groups > 2.7.2  Phosphotransferases with a carboxy group as acceptor > 2.7.2.2  this ortholog

Name of this ortholog: carbamate kinase
KEGG ortholog K00926
Symbol: arcC
EC: 2.7.2.2

Genes in model organisms:
Escherichia coli K-12 MG1655: yahI, ybcF, yqeA
Pseudomonas aeruginosa PAO1: arcC
Synechocystis sp. PCC 6803: arcC

Cross-references:
COG: COG0549
GO: 0008804

References:
Durbecq V et al. The carbamate kinase-like carbamoyl phosphate synthetase of the hyperthermophilic archaeon Pyrococcus furiosus, a missing link in the evolution of carbamoyl phosphate biosynthesis. Proc Natl Acad Sci U S A 94:12803-8 (1997) PMID:9371756
